Automatic matches of the figure's words to Homo sapiens gene names (unchecked): MYCN, FOS, FOSB, JUN, JUNB, JUND, CSF1, CXCL10, CXCL11, CXCL12, CXCL13, CXCL14, CXCL9, PF4, CXCL1, CXCL2, CXCL3, CXCL5, CXCL6, CXCL8, PPBP

Caption: Our working model. In traditional lymphoid organs, when exposed to antigens, naïve lymphocytes and other immune cells undergo development, maturation, activation, and differentiation/polarization. During an infection, antigen-presenting cells, including dendritic cells and macrophages, ingest pathogens (antigens) and present them to T cells via membrane–protein interaction and intercellular communication. In addition to presenting antigens, they provide costimulatory signals and secretome cytokine signaling (autocrine and paracrine functions), resulting in increased cytokine/chemokine and secretome secretion and an increased inflammatory immune response. In contrast, in CKD, uremic toxins, including cytokines and other secretomes, activate immune cells in the wall of veins. Once these cells become activated, they communicate through membrane–protein interactions to transfer signals between each other and amplify inflammatory signaling through the activation of the MYCN/AP-1 signaling pathway. In addition, these activated immune cells enter the blood circulation and move to other organs (long-distance endocrine) leading to increased cytokine/chemokine and secretome secretion, increasing inflammatory immune response, and potentially inducing cell proliferation
Paper: Chronic Kidney Disease Transdifferentiates Veins into a Specialized Immune–Endocrine Organ with Increased MYCN-AP1 Signaling. Fatma Saaoud, et al. Cells. 2023 Jun;12(11). PMC10252601, F12
Pathway figure: Our working model
